Target: SLC35F2
Organism: Homo sapiens
Identifier: Q8IXU6
Protein name: Queuine/queuosine transporter SLC35F2

Regulation collected from pathway and interaction resources:
MYC (Myc proto-oncogene protein) activates SLC35F2 [SPIKE; PMID 17093053]
AR (Androgen receptor) regulates transcription of SLC35F2 [HTRIdb; PMID 20610535]
FOXP3 (Forkhead box protein P3) regulates transcription of SLC35F2 [HTRIdb; PMID 20554955]

Intercellular roles and location: intracellular, receptor, transmembrane